Organism: Homo sapiens
Category: Metabolic

## Summary
Metabolites of Paclitaxel are predicted with biotransformer.

## Proteins
Cytochrome P450 3A4 (CYP3A4, P08684)

## Compounds and other labels in the diagram
Liver; Paclitaxel

## References
PMID 35536252

Pathway: Paclitaxel Predicted Metabolism Pathway new (PW176112)